E3 ubiquitin ligase: Fbxl6 (F-box and leucine-rich repeat protein 6)
Species: Mus musculus
Database: UbiBrowser, known E3 ligase substrates
Description: E3 family: F-box

Substrates (1):
- Hsp90aa1 (heat shock protein 90, alpha (cytosolic), class A member 1): FBXL6 promoted K63-dependent ubiquitination of HSP90AA1 to stabilize it; PMID 32576198
